# HNRNPUL2
Organism: Homo sapiens
Identifier: Q1KMD3
Protein name: Heterogeneous nuclear ribonucleoprotein U-like protein 2

Regulation collected from pathway and interaction resources:
FOXP3 (Forkhead box protein P3) regulates transcription of HNRNPUL2 [HTRIdb; PMID 20554955]

Intercellular roles and location: intracellular